Organism: Pseudomonas aeruginosa PAO1
Location: Cytoplasmic
General function: metabolic process
Specific function: pyridoxal phosphate binding, catalytic activity

Protein: probable pyridoxal-phosphate dependent enzyme (PA2062)